SynGO synapse annotation of Insyn1
GO-CAM causal activity model. Organism: Mus musculus.
Rationale: Figure 3c: InSyn1 coimmunoprecipitates with gephyrin (GPHN) when coexpressed in human embryonic kidney 293 (HEK293) cells. Figure 4: depletion of InSyn1 leads to significant reduction in mIPSC frequency (i.e. abnormal synaptic inhibition). We annotate against a more generic ontology term for now as the exact role of InSyn1 in the inhibitory postsynapse remains unclear. Authors suggest: "The mechanism of reduced mIPSC frequency for InSyn1 is likely through the disruption of the ability of InSyn1 to form complexes with both gephyrin and the dystrophin complex at the iPSD. Loss of dystrophin might also lead to a secondary trans-synaptic effect on presynaptic release probability through its ability to bind neurexins (22, 23).". Experimental description: M&M: "GABAAR-mediated miniature inhibitory postsynaptic currents (mIPSCs) were recorded from CA1 pyramidal cells in hippocampal slices that were biolistically transfected with GFP, spCas9, and validated InSyn1 guide RNA (gRNA) (Fig. 4B)." M&M: "HA-InSyn1 (NM_176921)" -->> confirms selected uniprot record

Annotated activities:
1. activity of Insyn1 [cell-based assay, direct assay, electrophysiology assay, knockout, over expression analysis: PMID 27609886]
   part of: chemical synaptic transmission, postsynaptic (occurs in GABA-ergic synapse (part of hippocampal formation)) [PMID 27609886]

Gene products: Insyn1